Phenylalanine degradation ( Phenylalanine degradation )
Source: INOH, through Pathway Commons. Organism: Homo sapiens.
Genes (6): AOC1, AOC2, AOC3, DDC, MAOA, MAOB
Small molecules (5): 2-phenylethylamine; L-phenylalanine; ammonia; hydrogen peroxide; phenylacetaldehyde
The pairs below are inferred automatically from reactions and complexes. Any citations are for those, not for the pair itself. Where INOH names a whole class, such as kinases, every member is listed, tested or not.

Relations between its molecules:
- L-phenylalanine is consumed under control of DDC.
- 2-phenylethylamine is consumed under control of AOC1, AOC2, AOC3, MAOA; MAOB [PMID 6788990].
- L-phenylalanine is used to produce 2-phenylethylamine.
- 2-phenylethylamine is used to produce ammonia, hydrogen peroxide, phenylacetaldehyde [PMID 6788990].
- AOC1 controls production of ammonia [PMID 19764817]; hydrogen peroxide [PMID 2051998, 3111885, 7040832, 8144586, 8920635, 9119395 and 11 more]; phenylacetaldehyde [PMID 8920635, 9653080, 10389141, 15035803].
- AOC2 controls production of ammonia [PMID 17400359, 19588076]; hydrogen peroxide [PMID 4156831, 8255365, 8920635, 9653080, 9924972, 10389141 and 7 more]; phenylacetaldehyde [PMID 8920635, 9653080, 10389141, 15035803, 19588076].
- AOC3 controls production of ammonia [PMID 9653080, 16081681, 17400359, 19588076]; hydrogen peroxide [PMID 2051998, 3111885, 4156831, 7040832, 8255365, 8920635 and 19 more]; phenylacetaldehyde [PMID 8920635, 9653080, 10389141, 15035803, 19588076].
- DDC controls production of 2-phenylethylamine.
- MAOA controls production of ammonia [PMID 4398930, 6408492, 8211186, 8515683]; hydrogen peroxide [PMID 2764901, 3996536, 4156831, 4398930, 6408492, 8211186 and 12 more]; phenylacetaldehyde [PMID 8920635, 9653080, 10389141, 11134050, 15035803].
- MAOB controls production of ammonia [PMID 4016087, 6788990]; hydrogen peroxide [PMID 3996536, 4016087, 4156831, 6788990, 8255365, 8920635 and 9 more]; phenylacetaldehyde [PMID 6788990, 8920635, 9653080, 10389141, 11134050, 15035803].